ModelSEED biochemistry: reactions without an EC number (Primary Database) (part 63 of 108)

21104 reactions.

Oleoyl-CoA + 1'-[1,2-di-(9Z,12Z-octadecadienoyl)-sn-glycero-3-phospho]-3'-[1-(9Z,12Z-octadecadienoyl)-sn-glycero-3-phospho]-glycerol <=> CoA + 1'-[1,2-di-(9Z,12Z-octadecadienoyl)-sn-glycero-3-phospho]-3'-[1-(9Z,12Z-octadecadienoyl)-2-(9Z-octadecenoyl)-sn-glycero-3-phospho]-glycerol
  43676, rxn51771; dG'0 -0.3 +/- 0.6 kcal/mol (eQuilibrator); Rhea 43676, 43677, 43678, 43679
Palmitoyl-CoA + 1'-[1,2-di-(9Z,12Z-octadecadienoyl)-sn-glycero-3-phospho]-3'-[1-(9Z,12Z-octadecadienoyl)-sn-glycero-3-phospho]-glycerol <=> CoA + 1'-[1,2-di-(9Z,12Z-octadecadienoyl)-sn-glycero-3-phospho]-3'-[1-(9Z,12Z-octadecadienoyl)-2-hexadecanoyl-sn-glycero-3-phospho]-glycerol
  43680, rxn51772; dG'0 0.3 +/- 0.6 kcal/mol (eQuilibrator); Rhea 43680, 43681, 43682, 43683
ATP + Phosphate + L-histidyl/L-threonyl-[pyruvate, phosphate dikinase] <=> PPi + AMP + H+ + N(tele)-phospho-L-histidyl/L-threonyl-[pyruvate, phosphate dikinase]
  43684, rxn51773; Rhea 43684, 43685, 43686, 43687; not balanced as written (CPDFORMERROR)
Pyruvate + N(tele)-phospho-L-histidyl/L-threonyl-[pyruvate, phosphate dikinase] <=> Phosphoenolpyruvate + L-histidyl/L-threonyl-[pyruvate, phosphate dikinase]
  43688, rxn51774; Rhea 43688, 43689, 43690, 43691; not balanced as written (CPDFORMERROR)
ADP + N(tele)-phospho-L-histidyl/L-threonyl-[pyruvate, phosphate dikinase] <=> AMP + H+ + N(tele)-phospho-L-histidyl/O-phospho-L-threonyl-[pyruvate, phosphate dikinase]
  43692, rxn51775; Rhea 43692, 43693, 43694, 43695; not balanced as written (CPDFORMERROR)
Phosphate + H+ + N(tele)-phospho-L-histidyl/O-phospho-L-threonyl-[pyruvate, phosphate dikinase] <=> PPi + N(tele)-phospho-L-histidyl/L-threonyl-[pyruvate, phosphate dikinase]
  43696, rxn51776; Rhea 43696, 43697, 43698, 43699; not balanced as written (CPDFORMERROR)
ATP + H+ + Myristic acid <=> PPi + tetradecanoyl-AMP
  43704, rxn51777; Rhea 43704, 43705, 43706, 43707
ATP + H+ + ddca <=> PPi + dodecanoyl-AMP
  43712, rxn51778; Rhea 43712, 43713, 43714, 43715
Phosphate + [glutamine synthetase]-O(4)-(5'-adenylyl)-L-tyrosine <=> ADP + [glutamine synthetase]-L-tyrosine
  43716, rxn51779; Rhea 43716, 43717, 43718, 43719; not balanced as written (CPDFORMERROR)
O2 + Farnesoic acid + reduced [NADPH--hemoprotein reductase] <=> H2O + H+ + Juvenile hormone III acid + oxidized [NADPH--hemoprotein reductase]
  43724, rxn51780; Rhea 43724, 43725, 43726, 43727; not balanced as written (CPDFORMERROR)
O2 + Methyl farnesoate + reduced [NADPH--hemoprotein reductase] <=> H2O + H+ + Juvenile hormone III + oxidized [NADPH--hemoprotein reductase]
  43728, rxn51781; Rhea 43728, 43729, 43730, 43731; not balanced as written (CPDFORMERROR)
H2O + a triacyl-sn-glycerol <=> Carboxylic acid + 1,3-diacyl-sn-glycerol
  43732, rxn51782; Rhea 43732, 43733, 43734, 43735
S-Adenosyl-L-methionine + adenosine(2030) in 23S rRNA <=> S-Adenosyl-homocysteine + H+ + N(6)-methyladenosine(2030) in 23S rRNA
  43736, rxn51783; Rhea 43736, 43737, 43738, 43739; not balanced as written (CPDFORMERROR)
ATP + L-Lysine + cytidine(34) in tRNA(Ile2) <=> PPi + AMP + H+ + lysidine(34) in tRNA(Ile2)
  43744, rxn51784; Rhea 43744, 43745, 43746, 43747; not balanced as written (CPDFORMERROR)
ATP + CoA + hexacosanoate <=> PPi + AMP + cerotoyl-CoA
  43748, rxn51785; dG'0 -3.2 +/- 1.6 kcal/mol (dGPredictor); Rhea 43748, 43749, 43750, 43751
Acetyl-CoA + N-terminal L-alanyl-[ribosomal protein uS5] <=> CoA + H+ + N-terminal N(alpha)-acetyl-L-alanyl-[ribosomal protein uS5]
  43752, rxn51786; Rhea 43752, 43753, 43754, 43755; not balanced as written (CPDFORMERROR)
Acetyl-CoA + N-terminal L-alanyl-[ribosomal protein bS18] <=> CoA + H+ + N-terminal N(alpha)-acetyl-L-alanyl-[ribosomal protein bS18]
  43756, rxn51787; Rhea 43756, 43757, 43758, 43759; not balanced as written (CPDFORMERROR)
Acetyl-CoA + N-terminal L-seryl-[ribosomal protein bL12] <=> CoA + H+ + N-terminal N(alpha)-acetyl-L-seryl-[ribosomal protein bL12]
  43760, rxn51788; Rhea 43760, 43761, 43762, 43763; not balanced as written (CPDFORMERROR)
Aralkylamine + L-glutaminyl-[protein] <=> NH3 + N(5)-alkyl-L-glutaminyl-[protein]
  43768, rxn51789; Rhea 43768, 43769, 43770, 43771; not balanced as written (CPDFORMERROR)
S-Adenosyl-L-methionine + guanosine(2069) in 23S rRNA <=> S-Adenosyl-homocysteine + H+ + N(2)-methylguanosine(2069) in 23S rRNA
  43772, rxn51790; Rhea 43772, 43773, 43774, 43775; not balanced as written (CPDFORMERROR)
H+ + 2-Methylbutyryl-CoA + oxidized [electron-transfer flavoprotein] <=> Tiglyl-CoA + Reduced electron-transferring flavoprotein
  43780, rxn51792; Rhea 43780, 43781, 43782, 43783, 48256, 48257; not balanced as written (CPDFORMERROR)
S-Adenosyl-L-methionine + adenosine(2142) in 25S rRNA <=> S-Adenosyl-homocysteine + H+ + N(1)-methyladenosine(2142) in 25S rRNA
  43784, rxn51793; Rhea 43784, 43785, 43786, 43787; not balanced as written (CPDFORMERROR)
H2O + ATP + Acetyl-CoA + cytidine(34) in elongator tRNA(Met) <=> ADP + Phosphate + CoA + H+ + N(4)-acetylcytidine(34) in elongator tRNA(Met)
  43788, rxn51794; Rhea 43788, 43789, 43790, 43791; not balanced as written (CPDFORMERROR)
S-Adenosyl-L-methionine + adenosine(645) in 25S rRNA <=> S-Adenosyl-homocysteine + H+ + N(1)-methyladenosine(645) in 25S rRNA
  43792, rxn51795; Rhea 43792, 43793, 43794, 43795; not balanced as written (CPDFORMERROR)
1-16:0-2-18:2-phosphatidylcholine + 1'-[1,2-di-(9Z,12Z-octadecadienoyl)-sn-glycero-3-phospho]-3'-[1-(9Z,12Z-octadecadienoyl)-sn-glycero-3-phospho]-glycerol <=> 1-Palmitoylglycerophosphocholine + 1',3'-bis-[1,2-di-(9Z,12Z-octadecadienoyl)-sn-glycero-3-phospho]-glycerol
  43796, rxn51796; dG'0 -0.0 +/- 0.0 kcal/mol (eQuilibrator); Rhea 43796, 43797, 43798, 43799
1-16:0-2-18:2-phosphatidylcholine + 1'-[1,2-di-(9Z,12Z-octadecadienoyl)-sn-glycero-3-phospho]-3'-[2-(9Z,12Z-octadecadienoyl)-sn-glycero-3-phospho]-glycerol <=> 1-Palmitoylglycerophosphocholine + 1',3'-bis-[1,2-di-(9Z,12Z-octadecadienoyl)-sn-glycero-3-phospho]-glycerol
  43800, rxn51797; dG'0 -1.0 +/- 0.1 kcal/mol (eQuilibrator); Rhea 43800, 43801, 43802, 43803
1',3'-bis-[1,2-di-(9Z,12Z-octadecadienoyl)-sn-glycero-3-phospho]-glycerol + 1'-[1-(9Z,12Z-octadecadienoyl)-2-(9Z-octadecenoyl)-sn-glycero-3-phospho]-3'-[1-(9Z,12Z-octadecadienoyl)-sn-glycero-3-phospho]-glycerol <=> 1'-[1,2-di-(9Z,12Z-octadecadienoyl)-sn-glycero-3-phospho]-3'-[1-(9Z,12Z-octadecadienoyl)-sn-glycero-3-phospho]-glycerol + 1'-[1,2-di-(9Z,12Z-octadecadienoyl)-sn-glycero-3-phospho]-3'-[1-(9Z,12Z-octadecadienoyl)-2-(9Z-octadecenoyl)-sn-glycero-3-phospho]-glycerol
  43804, rxn51798; dG'0 0.0 +/- 0.0 kcal/mol (eQuilibrator); Rhea 43804, 43805, 43806, 43807
1-Palmitoylglycerophosphocholine + 1,2-di-(9Z-hexadecenoyl)-sn-glycero-3-phosphocholine <=> 1-(9Z-hexadecenoyl)-sn-glycero-3-phosphocholine + 1-hexadecanoyl-2-(9Z-hexadecenoyl)-sn-glycero-3-phosphocholine
  43808, rxn51799; dG'0 -0.0 +/- 0.0 kcal/mol (eQuilibrator); Rhea 43808, 43809, 43810, 43811
1-Palmitoylglycerophosphocholine + (2-{[2,3-bis(octadecanoyloxy)propyl phosphonato]oxy}ethyl)trimethylazanium <=> 1-18:0-lysoPC + 1-hexadecanoyl-2-octadecanoyl-sn-glycero-3-phosphocholine
  43812, rxn51800; dG'0 0.0 +/- 0.0 kcal/mol (eQuilibrator); Rhea 43812, 43813, 43814, 43815
1-Palmitoylglycerophosphocholine + 1,2-(9Z-octadecenoyl)-sn-glycero-3-phosphocholine <=> 1-Oleoylglycerophosphocholine + 1-Hexadecanoyl-2-(9Z-octadecenoyl)-sn-glycero-3-phosphocholine
  43816, rxn51801; dG'0 0.0 +/- 0.0 kcal/mol (eQuilibrator); Rhea 43816, 43817, 43818, 43819
1-Palmitoylglycerophosphocholine + 1-16:0-2-18:2-phosphatidylethanolamine <=> 1-16:0-2-18:2-phosphatidylcholine + 1-16:0-lysoPE
  43820, rxn51802; dG'0 0.0 +/- 0.0 kcal/mol (eQuilibrator); Rhea 43820, 43821, 43822, 43823
1-Palmitoylglycerophosphocholine + 1-16:0-2-18:2-phosphatidate <=> 1-Palmitoylglycerol 3-phosphate + 1-16:0-2-18:2-phosphatidylcholine
  43824, rxn51803; dG'0 -0.0 +/- 0.0 kcal/mol (eQuilibrator); Rhea 43824, 43825, 43826, 43827
1-Palmitoylglycerophosphocholine + 1-hexadecanoyl-2-(9Z,12Z-octadecadienoyl)-sn-glycero-3-phospho-(1'-sn-glycerol) <=> 1-16:0-2-18:2-phosphatidylcholine + 1-acyl-sn-glycero-3-phosphoglycerol (n-C16:0)
  43828, rxn51804; dG'0 -0.0 +/- 0.0 kcal/mol (eQuilibrator); Rhea 43828, 43829, 43830, 43831
ATP + CoA + 5-hydroxy-3-[(3aS,4S,5R,7aS)-7a-methyl-1,5-dioxo-octahydro-1H-inden-4-yl]propanoate <=> PPi + AMP + 5-hydroxy-3-[(3aS,4S,5R,7aS)-7a-methyl-1,5-dioxo-octahydro-1H-inden-4-yl]propanoyl-CoA
  43832, rxn51805; dG'0 -3.2 +/- 1.6 kcal/mol (dGPredictor); Rhea 43832, 43833, 43834, 43835
O2 + 2 H+ + 26-Hydroxycholesterol + 2 reduced [2Fe-2S]-[ferredoxin] <=> 2 H2O + (3beta)-hydroxy-cholest-5-en-26-al + 2 oxidized [2Fe-2S]-[ferredoxin]
  43840, rxn51806; Rhea 43840, 43841, 43842, 43843; not balanced as written (CPDFORMERROR)
NADPH + O2 + (3beta)-hydroxy-cholest-5-en-26-al => H2O + NADP + 3beta-Hydroxy-5-cholestenoate
  43844, rxn51807; Rhea 43844, 43845, 43846, 43847
H+ + Arsenate + thioredoxin-dithiol <=> H2O + Arsenite + trdox
  43848, rxn51808; Rhea 43848, 43849, 43850, 43851; not balanced as written (CPDFORMERROR)
H+ + Malonyl-CoA + triacontanoyl-CoA <=> CoA + CO2 + 3-oxo-dotriacontanoyl-CoA
  43852, rxn51809; MetaCyc RXN-20340; Rhea 43852, 43853, 43854, 43855
ATP + CoA + 3-one-23,24-bisnorchol-4-en-22-oate <=> PPi + AMP + 3-one-23,24-bisnorchol-4-en-22-yl-CoA
  43872, rxn51814; dG'0 -2.8 +/- 0.4 kcal/mol (eQuilibrator); MetaCyc RXN-21475; Rhea 43872, 43873, 43874, 43875
ATP + CoA + 3-hydroxy-9-oxo-9,10-seco-chola-1,3,5-trien-22-oate <=> PPi + AMP + 3-hydroxy-9-oxo-9,10-seco-chola-1,3,5-trien-22-oyl-CoA
  43876, rxn51815; dG'0 -2.8 +/- 0.4 kcal/mol (eQuilibrator); Rhea 43876, 43877, 43878, 43879
ATP + CoA + (25S)-26-carboxycholesterol <=> PPi + AMP + (25S)-3beta-hydroxy-5-cholestenoyl-CoA
  43880, rxn51816; dG'0 -2.8 +/- 0.4 kcal/mol (eQuilibrator); Rhea 43880, 43881, 43882, 43883
NAD + 3-one-23,24-bisnorchol-4-en-22-yl-CoA <=> NADH + H+ + 1,4-BNC-CoA
  43884, rxn51817; Rhea 43884, 43885, 43886, 43887
[sulfur-carrier protein]-S-sulfanyl-L-cysteine + [sulfur carrier]-H <=> [sulfur-carrier protein]-L-cysteine + [sulfur carrier]-SH
  43888, rxn51818; Rhea 43888, 43889, 43890, 43891; not balanced as written (CPDFORMERROR)
L-Cysteine + [sulfur carrier]-H <=> L-Alanine + [sulfur carrier]-SH
  43892, rxn51819; Rhea 43892, 43893, 43894, 43895; not balanced as written (CPDFORMERROR)
O2 + Epiandrosterone + reduced [NADPH--hemoprotein reductase] <=> H2O + H+ + 3beta,7alpha-dihydroxy-5alpha-androstan-17-one + oxidized [NADPH--hemoprotein reductase]
  43896, rxn51820; Rhea 43896, 43897, 43898, 43899; not balanced as written (CPDFORMERROR)
H2O + dalpatein beta-D-apiofuranosyl-(1->6)-beta-D-glucopyranoside <=> H+ + 6,2'-dimethoxy-4',5'-methylenedioxyisoflavone + beta-D-apiofuranosyl-(1->6)-D-glucopyranose
  43900, rxn51821; Rhea 43900, 43901, 43902, 43903
Retinol + 1,2-dihexadecanoyl-sn-glycero-3-phosphocholine <=> Retinol palmitate + hexadecanoyl-sn-glycero-3-phosphocholine
  43904, rxn51822; Rhea 43904, 43905, 43906, 43907; not balanced as written (MI:C:-16/H:-32/O:-1/R:2)
H2O + Psychosine <=> Galactose + Sphingoid
  43908, rxn51823; dG'0 -0.1 +/- 0.6 kcal/mol (eQuilibrator); Rhea 43908, 43909, 43910, 43911
O2 + 2 H+ + Cholestenone + 2 reduced [2Fe-2S]-[ferredoxin] <=> H2O + (25R)-26-hydroxycholest-4-en-3-one + 2 oxidized [2Fe-2S]-[ferredoxin]
  43912, rxn51824; Rhea 43912, 43913, 43914, 43915; not balanced as written (CPDFORMERROR)
O2 + 2 H+ + (25R)-26-hydroxycholest-4-en-3-one + 2 reduced [2Fe-2S]-[ferredoxin] <=> 2 H2O + (25R)-26-oxocholest-4-en-3-one + 2 oxidized [2Fe-2S]-[ferredoxin]
  43916, rxn51825; Rhea 43916, 43917, 43918, 43919; not balanced as written (CPDFORMERROR)
O2 + H+ + (25R)-26-oxocholest-4-en-3-one + 2 reduced [2Fe-2S]-[ferredoxin] <=> H2O + (25R)-3-oxo-4-cholesten-26-oate + 2 oxidized [2Fe-2S]-[ferredoxin]
  43920, rxn51826; Rhea 43920, 43921, 43922, 43923; not balanced as written (CPDFORMERROR)
NADPH + O2 + H+ + Phytanate => H2O + NADP + 16-hydroxy-3,7,11,15-tetramethylhexadecanoate
  43952, rxn51827; Rhea 43952, 43953, 43954, 43955
NADPH + O2 + H+ + 15-methyl-hexadecanoate => H2O + NADP + 16-hydroxy-15-methyl-hexadecanoate
  43956, rxn51828; Rhea 43956, 43957, 43958, 43959
strcoa + 1-Acylglycerophosphoinositol <=> CoA + a 1-acyl-2-octadecanoyl-sn-glycero-3-phospho-(1D-myo-inositol)
  43960, rxn51829; Rhea 43960, 43961, 43962, 43963
strcoa + a 2-acyl-sn-glycero-3-phospho-D-myo-inositol <=> CoA + 1-octadecanoyl-2-acyl-sn-glycero-3-phospho-(1D-myo-inositol)
  43964, rxn51830; Rhea 43964, 43965, 43966, 43967
H2O + 1-Hexadecanoyl-2-(9Z-octadecenoyl)-sn-glycero-3-phosphoserine => H+ + Palmitate + 2-(9Z-octadecenoyl)-sn-glycero-3-phospho-L-serine
  43968, rxn51831; Rhea 43968, 43969, 43970, 43971
H2O + 1,2-dihexadecanoyl-sn-glycero-3-phospho-(1D-myo-inositol) <=> H+ + Palmitate + hexadecanoyl-glycero-3-phospho-(1D-myo-inositol)
  43972, rxn51832; Rhea 43972, 43973, 43974, 43975; not balanced as written (MI:C:-16/H:-32/O:-1/R:2)
NADPH + O2 + H+ + Palmitate => H2O + NADP + 14-hydroxyhexadecanoate
  43976, rxn51833; Rhea 43976, 43977, 43978, 43979
NADPH + O2 + H+ + Palmitate => H2O + NADP + 15-hydroxyhexadecanoate
  43980, rxn51834; Rhea 43980, 43981, 43982, 43983
NADPH + O2 + H+ + 2-trans,6-trans-Farnesol => H2O + NADP + (2E,6E,10E)-2,6,10-trimethyldodeca-2,6,10-triene-1,12-diol
  43984, rxn51835; Rhea 43984, 43985, 43986, 43987
NADPH + O2 + H+ + Farnesyldiphosphate => H2O + NADP + (2E,6E,10E)-12-hydroxy-3,7,11-trimethyldodeca-2,6,10-trien-1-yl phosphonatooxyphosphonate
  43988, rxn51836; Rhea 43988, 43989, 43990, 43991
NADPH + O2 + H+ + Geranylgeraniol => H2O + NADP + (2E,6E,10E,14E)-2,6,10,14-tetramethylhexadeca-2,6,10,14-tetraene-1,16-diol
  43992, rxn51837; Rhea 43992, 43993, 43994, 43995
O2 + 2-Oxoglutarate + a 3-methyl fatty acyl-CoA <=> CO2 + Succinate + a 2-hydroxy-3-methyl fatty acyl-CoA
  43996, rxn51838; Rhea 43996, 43997, 43998, 43999
O2 + 2-Oxoglutarate + 3-methylhexadecanoyl-CoA => CO2 + Succinate + 2-hydroxy-3-methylhexadecanoyl-CoA
  44000, rxn51839; Rhea 44000, 44001, 44002, 44003
ATP + CoA + 3-methyl fatty acid <=> PPi + AMP + a 3-methyl fatty acyl-CoA
  44004, rxn51840; Rhea 44004, 44005, 44006, 44007
H2O + NAD + a 2-methyl-branched fatty aldehyde <=> NADH + H+ + 2-Arylpropionate
  44008, rxn51841; Rhea 44008, 44009, 44010, 44011
kdo2-lipid iva + (9Z)-hexadecenoyl-[ACP] <=> ACP + KDO2-(palmitoleoyl)-lipid IVA
  44012, rxn51842; Rhea 44012, 44013, 44014, 44015; not balanced as written (CPDFORMERROR)
H2O + NAD + 2,6,10,14-tetramethylpentadecanal => NADH + 2 H+ + pristanate
  44016, rxn51843; dG'0 -8.6 +/- 0.4 kcal/mol (eQuilibrator); Rhea 44016, 44017, 44018, 44019
(3R)-3-hydroxydodecanoyl-CoA <=> H2O + (2E)-Dodecenoyl-CoA
  44024, rxn51844; dG'0 0.6 +/- 0.4 kcal/mol (eQuilibrator); Rhea 44024, 44025, 44026, 44027
H2O + 9,10-epoxy-12-cis-octadecenoate <=> 9,10-DHOA
  44032, rxn51845; dG'0 3.8 +/- 0.7 kcal/mol (eQuilibrator); MetaCyc RXN-22220; Rhea 44032, 44033, 44034, 44035
Palmitoyl-CoA + 2-palmitoyl-trehalose <=> CoA + 2-O,3-O-dihexadecanoyl-alpha,alpha-trehalose
  44056, rxn51846; dG'0 0.9 +/- 0.6 kcal/mol (eQuilibrator); Rhea 44056, 44057, 44058, 44059
Palmitoyl-CoA + 1-Octanol <=> CoA + octyl hexadecanoyl
  44064, rxn51847; dG'0 -0.5 +/- 0.7 kcal/mol (eQuilibrator); Rhea 44064, 44065, 44066, 44067
H2O + 1-O-(1Z-alkenyl)-2-acyl-sn-glycero-3-phosphocholine <=> Carboxylic acid + 1-Alkenylglycerophosphocholine
  44068, rxn51848; Rhea 44068, 44069, 44070, 44071
ATP + 1-O-alkyl-2-acyl-sn-glycerol <=> ADP + H+ + 1-O-alkyl-2-acyl-sn-glycero-3-phosphate
  44072, rxn51849; Rhea 44072, 44073, 44074, 44075
ATP + CoA + Pentadecylic acid <=> PPi + AMP + pentadecanoyl-CoA
  44076, rxn51850; dG'0 -3.2 +/- 1.6 kcal/mol (dGPredictor); MetaCyc RXN-20651; Rhea 44076, 44077, 44078, 44079
ATP + CoA + undecanoate <=> PPi + AMP + undecanoyl-CoA
  44080, rxn51851; dG'0 -3.2 +/- 1.6 kcal/mol (dGPredictor); Rhea 44080, 44081, 44082, 44083
ATP + CoA + heptadecanoate <=> PPi + AMP + heptadecanoyl-CoA
  44084, rxn51852; dG'0 -3.2 +/- 1.6 kcal/mol (dGPredictor); Rhea 44084, 44085, 44086, 44087
ATP + CoA + HPA <=> PPi + AMP + heptanoyl-CoA
  44088, rxn51853; dG'0 -3.2 +/- 1.6 kcal/mol (dGPredictor); Rhea 44088, 44089, 44090, 44091
ATP + CoA + Nonadecylic acid <=> PPi + AMP + nonadecanoyl-CoA
  44092, rxn51854; dG'0 -3.2 +/- 1.6 kcal/mol (dGPredictor); Rhea 44092, 44093, 44094, 44095
Palmitoyl-CoA + n-Decanol <=> CoA + decanyl hexadecanoate
  44096, rxn51855; dG'0 -0.7 +/- 0.6 kcal/mol (eQuilibrator); Rhea 44096, 44097, 44098, 44099
Palmitoyl-CoA + 1-Nonanol <=> CoA + nonyl hexadecanoate
  44112, rxn51856; dG'0 -0.7 +/- 0.6 kcal/mol (eQuilibrator); Rhea 44112, 44113, 44114, 44115
Palmitoyl-CoA + 1-eicosanol <=> CoA + eicosanyl hexadecanoate
  44116, rxn51857; dG'0 -0.7 +/- 0.6 kcal/mol (eQuilibrator); Rhea 44116, 44117, 44118, 44119
Palmitoyl-CoA + 1-octadecanol <=> CoA + octadecanyl hexadecanoate
  44120, rxn51858; dG'0 -0.7 +/- 0.6 kcal/mol (eQuilibrator); Rhea 44120, 44121, 44122, 44123
Palmitoyl-CoA + 1-tetradecanol <=> CoA + tetradecanyl hexadecanoate
  44124, rxn51859; dG'0 -0.7 +/- 0.6 kcal/mol (eQuilibrator); Rhea 44124, 44125, 44126, 44127
Hexadecanol + (9E)-octadec-9-enoyl-CoA <=> CoA + hexadecanyl (9E)-octadecenoate
  44128, rxn51860; dG'0 -1.3 +/- 0.6 kcal/mol (eQuilibrator); Rhea 44128, 44129, 44130, 44131
Hexadecanol + Lauroyl-CoA <=> CoA + hexadecanyl dodecanoate
  44136, rxn51861; dG'0 -1.3 +/- 0.6 kcal/mol (eQuilibrator); Rhea 44136, 44137, 44138, 44139
CoA + Pyruvate + 2 H+ + Oxidized flavodoxin <=> CO2 + Acetyl-CoA + Reduced flavodoxin
  44140, rxn51862; Rhea 44140, 44141, 44142, 44143; not balanced as written (CPDFORMERROR)
H2O + ATP <=> Adenine + D-ribose 5-triphosphate
  44164, rxn51863; dG'0 -4.2 +/- 1.6 kcal/mol (dGPredictor); Rhea 44164, 44165, 44166, 44167
H2O + a 2,3-diacyl-sn-glycerol <=> Carboxylic acid + 3-acyl-sn-glycerol
  44176, rxn51864; Rhea 44176, 44177, 44178, 44179
H+ + Isobutyryl-CoA + oxidized [electron-transfer flavoprotein] <=> Methacrylyl-CoA + Reduced electron-transferring flavoprotein
  44180, rxn51865; Rhea 44180, 44181, 44182, 44183; not balanced as written (CPDFORMERROR)
Glycerol-3-phosphate + 16:1-delta9-CoA <=> CoA + 1-(9Z-hexadecenoyl)-sn-glycero-3-phosphate
  44188, rxn51866; dG'0 0.2 +/- 0.6 kcal/mol (eQuilibrator); Rhea 44188, 44189, 44190, 44191
ATP + CoA + 2-methylhexadecanoate <=> PPi + AMP + 2-methylhexadecanoyl-CoA
  44192, rxn51867; dG'0 -2.8 +/- 0.4 kcal/mol (eQuilibrator); Rhea 44192, 44193, 44194, 44195
ATP + CoA + 3-methylundecanoate <=> PPi + AMP + 3-methylundecanoyl-CoA
  44196, rxn51868; dG'0 -2.8 +/- 0.4 kcal/mol (eQuilibrator); Rhea 44196, 44197, 44198, 44199
ATP + CoA + 12-methyloctadecanoate <=> PPi + AMP + 12-methyloctadecanoyl-CoA
  44200, rxn51869; dG'0 -3.2 +/- 1.6 kcal/mol (dGPredictor); Rhea 44200, 44201, 44202, 44203
ATP + CoA + 2-hydroxyhexadecanoate <=> PPi + AMP + 2-hydroxyhexadecanoyl-CoA
  44204, rxn51870; dG'0 -2.8 +/- 0.4 kcal/mol (eQuilibrator); Rhea 44204, 44205, 44206, 44207
ATP + CoA + 12-methyltridecanoate <=> PPi + AMP + 12-methyltridecanoyl-CoA
  44208, rxn51871; dG'0 -3.2 +/- 1.6 kcal/mol (dGPredictor); Rhea 44208, 44209, 44210, 44211
ATP + CoA + 3-hydroxy myristic acid <=> PPi + AMP + 3-hydroxytetradecanoyl-CoA
  44212, rxn51872; dG'0 -2.8 +/- 0.4 kcal/mol (eQuilibrator); Rhea 44212, 44213, 44214, 44215
ATP + CoA + 12-hydroxyoctadecanoate <=> PPi + AMP + 12-hydroxyoctadecanoyl-CoA
  44216, rxn51873; dG'0 -3.2 +/- 1.6 kcal/mol (dGPredictor); Rhea 44216, 44217, 44218, 44219
ATP + CoA + 15-hydroxypentadecanoate <=> PPi + AMP + 15-hydroxypentadecanoyl-CoA
  44220, rxn51874; dG'0 -3.2 +/- 1.6 kcal/mol (dGPredictor); Rhea 44220, 44221, 44222, 44223
ATP + CoA + 9-decenoate <=> PPi + AMP + 9-decenoyl-CoA
  44228, rxn51875; dG'0 -3.2 +/- 1.6 kcal/mol (dGPredictor); Rhea 44228, 44229, 44230, 44231
1,2-(9Z-octadecenoyl)-sn-glycero-3-phosphoethanolamine + 1,2-diolein <=> Glycerol trioleate + 1-(9Z-octadecenoyl)-sn-glycero-3-phosphoethanolamine
  44232, rxn51876; dG'0 -1.0 +/- 0.1 kcal/mol (eQuilibrator); Rhea 44232, 44233, 44234, 44235
1,2-(9Z-octadecenoyl)-sn-glycero-3-phosphocholine + 1,2-diolein <=> 1-Oleoylglycerophosphocholine + Glycerol trioleate
  44236, rxn51877; dG'0 -1.0 +/- 0.1 kcal/mol (eQuilibrator); Rhea 44236, 44237, 44238, 44239
1-Oleylglycerol + 1,2-(9Z-octadecenoyl)-sn-glycero-3-phosphocholine <=> 1-Oleoylglycerophosphocholine + di-(9Z)-octadecenoylglycerol
  44240, rxn51878; Rhea 44240, 44241, 44242, 44243; not balanced as written (MI:C:-18/H:-34/O:-1/R:2)
1,2-(9Z-octadecenoyl)-sn-glycero-3-phosphocholine + 2-mono-C18:1 <=> 1-Oleoylglycerophosphocholine + 1,2-di-(9Z-octadecenoyl)-glycerol
  44244, rxn51879; dG'0 -1.0 +/- 0.1 kcal/mol (eQuilibrator); Rhea 44244, 44245, 44246, 44247
1,2-diolein + 1-(9Z-octadecenoyl)-2-hexadecanoyl-sn-glycero-3-phosphoethanolamine <=> 1-(9Z-octadecenoyl)-sn-glycero-3-phosphoethanolamine + 1,2-di-(9Z)-octadecenoyl-3-hexadecanoyl-sn-glycerol
  44248, rxn51880; dG'0 -1.0 +/- 0.1 kcal/mol (eQuilibrator); Rhea 44248, 44249, 44250, 44251
1,2-diolein + 1-(9Z-octadecenoyl)-2-octadecanoyl-sn-glycero-3-phosphoethanolamine <=> 1-(9Z-octadecenoyl)-sn-glycero-3-phosphoethanolamine + 1,2-di-(9Z)-octadecenoyl-3-octadecanoyl-sn-glycerol
  44252, rxn51881; dG'0 -1.0 +/- 0.1 kcal/mol (eQuilibrator); Rhea 44252, 44253, 44254, 44255
1-(9Z-octadecenoyl)-2-(9Z,12Z-octadecadienoyl)-sn-glycero-3-phosphoethanolamine + 1,2-diolein <=> 1-(9Z-octadecenoyl)-sn-glycero-3-phosphoethanolamine + 1,2-di-(9Z-octadecenoyl)-3-(9Z,12Z-octadecadienoyl)-sn-glycerol
  44256, rxn51882; dG'0 -1.0 +/- 0.1 kcal/mol (eQuilibrator); Rhea 44256, 44257, 44258, 44259
2 H+ + 2 Malonyl-CoA + Palmitoyl-CoA <=> 3 CoA + 2 CO2 + 4-hydroxy-6-pentadecylpyran-2-one
  44260, rxn51883; Rhea 44260, 44261, 44262, 44263
2 H+ + 2 Malonyl-CoA + Icosanoyl-CoA <=> 3 CoA + 2 CO2 + 4-hydroxy-6-nonadecylpyran-2-one
  44264, rxn51884; Rhea 44264, 44265, 44266, 44267
3 H+ + 3 Malonyl-CoA + Palmitoyl-CoA <=> 4 CoA + 3 CO2 + 4-hydroxy-6-(2-oxoheptadecyl)pyran-2-one
  44268, rxn51885; Rhea 44268, 44269, 44270, 44271
3 H+ + 3 Malonyl-CoA + strcoa <=> 4 CoA + 3 CO2 + 4-hydroxy-6-(2-oxononadecyl)pyran-2-one
  44272, rxn51886; Rhea 44272, 44273, 44274, 44275
3 H+ + 3 Malonyl-CoA + Icosanoyl-CoA <=> 4 CoA + 3 CO2 + 4-hydroxy-6-(2-oxohenicosyl)pyran-2-one
  44276, rxn51887; Rhea 44276, 44277, 44278, 44279
2 H+ + 2 Malonyl-CoA + strcoa <=> 3 CoA + 2 CO2 + 4-hydroxy-6-heptadecylpyran-2-one
  44280, rxn51888; Rhea 44280, 44281, 44282, 44283
2 H+ + 2 Malonyl-CoA + Octanoyl-CoA <=> 3 CoA + 2 CO2 + 4-hydroxy-6-heptylpyran-2-one
  44284, rxn51889; Rhea 44284, 44285, 44286, 44287
CDPcholine + 1,2-di-(9Z-octadecenoyl)-glycerol <=> CMP + H+ + 1,2-(9Z-octadecenoyl)-sn-glycero-3-phosphocholine
  44288, rxn51890; Rhea 44288, 44289, 44290, 44291
CDPethanolamine + 1,2-di-(9Z-octadecenoyl)-glycerol <=> CMP + H+ + 1,2-(9Z-octadecenoyl)-sn-glycero-3-phosphoethanolamine
  44292, rxn51891; Rhea 44292, 44293, 44294, 44295
2 H+ + Malonyl-CoA + Palmitoyl-CoA + Methylmalonyl-CoA => 3 CoA + 2 CO2 + 4-hydroxy-5-methyl-6-pentadecylpyran-2-one
  44296, rxn51892; Rhea 44296, 44297, 44298, 44299
2 H+ + Malonyl-CoA + strcoa + Methylmalonyl-CoA => 3 CoA + 2 CO2 + 4-hydroxy-5-methyl-6-heptadecylpyran-2-one
  44300, rxn51893; Rhea 44300, 44301, 44302, 44303
1-Acyl-sn-glycerol 3-phosphate + Lauroyl-CoA <=> CoA + a 1-acyl-2-dodecanoyl-sn-glycero-3-phosphate
  44304, rxn51894; Rhea 44304, 44305, 44306, 44307; not balanced as written (MI:C:-17/H:-33/R:1)
Oleoyl-CoA + 1-acyl-sn-glycero-3-phosphoethanolamine (n-C14:0) <=> CoA + 1-tetradecanoyl-2-(9Z-octadecenoyl)-sn-glycero-3-phosphoethanolamine
  44308, rxn51895; dG'0 -0.3 +/- 0.6 kcal/mol (eQuilibrator); Rhea 44308, 44309, 44310, 44311
H2O + 1-tetradecanoylglycerol => H+ + Glycerol + Myristic acid
  44312, rxn51896; dG'0 -6.7 +/- 0.7 kcal/mol (eQuilibrator); Rhea 44312, 44313, 44314, 44315
H2O + 1-dodecanoylglycerol => H+ + Glycerol + ddca
  44316, rxn51897; dG'0 -6.7 +/- 0.7 kcal/mol (eQuilibrator); Rhea 44316, 44317, 44318, 44319
H2O + 1-decanoylglycerol => H+ + Glycerol + Decanoate
  44320, rxn51898; dG'0 -6.7 +/- 0.7 kcal/mol (eQuilibrator); Rhea 44320, 44321, 44322, 44323
H2O + 1-butyrylglycerol => H+ + Glycerol + Butyrate
  44324, rxn51899; Rhea 44324, 44325, 44326, 44327
H2O + 1-octanoylglycerol => H+ + Glycerol + octanoate
  44328, rxn51900; dG'0 -6.7 +/- 0.7 kcal/mol (eQuilibrator); Rhea 44328, 44329, 44330, 44331
ATP + L-Arginine + L-Amino acid <=> ADP + Phosphate + H+ + CPD-17546
  44336, rxn51901; Rhea 44336, 44337, 44338, 44339
2 NADPH + O2 + Chromium (VI) => 2 NADP + 2 H+ + O2- + Chromium (III)
  44368, rxn51902; Rhea 44368, 44369, 44370, 44371
2 NADH + O2 + Chromium (VI) => 2 NAD + 2 H+ + O2- + Chromium (III)
  44372, rxn51903; Rhea 44372, 44373, 44374, 44375
S-Adenosyl-L-methionine + a 3-demethylubiquinol <=> S-Adenosyl-homocysteine + H+ + a ubiquinol
  44380, rxn51905; Rhea 44380, 44381, 44382, 44383; not balanced as written (CPDFORMERROR)
Lauroyl-CoA + 1-heptadecanoyl-sn-glycero-3-phosphate <=> CoA + 1-heptadecanoyl-2-dodecanoyl-sn-glycero-3-phosphate
  44384, rxn51906; dG'0 -0.3 +/- 0.6 kcal/mol (eQuilibrator); Rhea 44384, 44385, 44386, 44387
Myristoyl-CoA + 1-heptadecanoyl-sn-glycero-3-phosphate <=> CoA + 1-heptadecanoyl-2-tetradecanoyl-sn-glycero-3-phosphate
  44388, rxn51907; dG'0 -0.3 +/- 0.6 kcal/mol (eQuilibrator); Rhea 44388, 44389, 44390, 44391
strcoa + 1-heptadecanoyl-sn-glycero-3-phosphate <=> CoA + 1-heptadecanoyl-2-octadecanoyl-sn-glycero-3-phosphate
  44392, rxn51908; dG'0 -0.3 +/- 0.6 kcal/mol (eQuilibrator); Rhea 44392, 44393, 44394, 44395
Palmitoyl-CoA + 1-heptadecanoyl-sn-glycero-3-phosphate <=> CoA + 1-heptadecanoyl-2-hexadecanoyl-sn-glycero-3-phosphate
  44396, rxn51909; dG'0 0.3 +/- 0.6 kcal/mol (eQuilibrator); Rhea 44396, 44397, 44398, 44399
H2O + a 1,2-diacyl-sn-glycero-3-phosphoethanolamine <=> Carboxylic acid + L-1-Lysophosphatidylethanolamine
  44408, rxn51910; Rhea 44408, 44409, 44410, 44411
H2O + Phosphatidylglycerol <=> Carboxylic acid + 1-acyl-sn-glycero-3-phospho-(1'-sn-glycerol)
  44416, rxn51911; Rhea 44416, 44417, 44418, 44419
H2O + a 1,2-diacyl-sn-glycero-3-phosphate <=> Carboxylic acid + H+ + 1-Acyl-sn-glycerol 3-phosphate
  44420, rxn51912; Rhea 44420, 44421, 44422, 44423; not balanced as written (MI:C:17/H:34/R:-1|CI:1)
C26-CoA + heptadecasphing-4-enine <=> CoA + H+ + N-acyl-heptadecasphing-4-enine
  44424, rxn51913; Rhea 44424, 44425, 44426, 44427
Glycerol + a 1,2-diacyl-sn-glycero-3-phosphocholine <=> Glyceride + a 1-acyl-sn-glycero-3-phosphocholine
  44428, rxn51914; Rhea 44428, 44429, 44430, 44431
2 Glyceride <=> Glycerol + a 1,2-diacylglycerol
  44432, rxn51915; Rhea 44432, 44433, 44434, 44435
Glyceride + a 1,2-diacylglycerol <=> Glycerol + a triacylglycerol
  44436, rxn51916; Rhea 44436, 44437, 44438, 44439
Glyceride + a 1,3-diacylglycerol <=> Glycerol + a triacylglycerol
  44440, rxn51917; Rhea 44440, 44441, 44442, 44443
H2O + a 1,2-diacylglycerol <=> Carboxylic acid + H+ + Diacylglycerides
  44444, rxn51918; Rhea 44444, 44445, 44446, 44447; not balanced as written (MI:C:-1/H:-1/O:-1/R:2|CI:1)
H+ + Malonyl-acyl-carrierprotein- + an acyl-CoA <=> CoA + CO2 + 3-Oxoacyl-[acyl-carrier protein]
  44448, rxn51919; Rhea 44448, 44449, 44450, 44451; not balanced as written (MI:C:-11/H:-22/N:-2/O:-7/P:-1|CI:1)
S-Adenosyl-L-methionine + 3,4-dihydroxy-5-all-trans-polyprenylbenzoate <=> S-Adenosyl-homocysteine + H+ + 3-methoxy,4-hydroxy-5-all-trans-polyprenylbenzoate
  44452, rxn51920; Rhea 44452, 44453, 44454, 44455; not balanced as written (CPDFORMERROR)
an N-acylsphing-4-enine + a 1,2-diacyl-sn-glycero-3-phosphocholine <=> a 1-acyl-sn-glycero-3-phosphocholine + a 1-O-acyl-N-acylsphing-4-enine
  44456, rxn51921; Rhea 44456, 44457, 44458, 44459
1-Alkyl-2-acetyl-sn-glycerol + a 1,2-diacyl-sn-glycero-3-phosphocholine <=> 1-O-Alkyl-2-acetyl-3-acyl-sn-glycerol + a monoacyl-sn-glycero-3-phosphocholine
  44460, rxn51922; Rhea 44460, 44461, 44462, 44463; not balanced as written (MI:C:-1/H:-1/O:-1/R:1)
1-Acyl-sn-glycerols + a 1,2-diacyl-sn-glycero-3-phosphocholine <=> 1,3-diacyl-sn-glycerol + a monoacyl-sn-glycero-3-phosphocholine
  44464, rxn51923; Rhea 44464, 44465, 44466, 44467; not balanced as written (MI:C:-1/H:-1/O:-1/R:1)
a 1,2-diacyl-sn-glycero-3-phosphocholine + 3-acyl-sn-glycerol <=> 1,3-diacyl-sn-glycerol + a monoacyl-sn-glycero-3-phosphocholine
  44468, rxn51924; Rhea 44468, 44469, 44470, 44471; not balanced as written (MI:C:-1/H:-1/O:-1/R:1)
a 1,2-diacyl-sn-glycero-3-phosphocholine + 1-O-alkylglycerol <=> 1-O-alkyl-3-acylglycerol + a monoacyl-sn-glycero-3-phosphocholine
  44472, rxn51925; Rhea 44472, 44473, 44474, 44475; not balanced as written (MI:C:-1/H:-1/O:-1/R:1)
a 1,2-diacyl-sn-glycero-3-phosphocholine + 1-O-alkyl-2-acetylglycerol <=> 1-O-alkyl-2-acetyl-3-acylglycerol + a monoacyl-sn-glycero-3-phosphocholine
  44476, rxn51926; Rhea 44476, 44477, 44478, 44479; not balanced as written (MI:C:-1/H:-1/O:-1/R:1)
N-(Long-chain-acyl)ethanolamine + a 1,2-diacyl-sn-glycero-3-phosphocholine <=> a monoacyl-sn-glycero-3-phosphocholine + 2-(acylamino)ethyl fatty acid
  44496, rxn51927; Rhea 44496, 44497, 44498, 44499; not balanced as written (MI:C:-1/H:-1/O:-1/R:1)
H2O + 1-heptadecanoyl-2-(5Z,8Z,11Z,14Z-eicosatetraenoyl)-sn-glycero-3-phosphoserine => H+ + Arachidonate + 1-heptadecanoyl-sn-glycero-3-phosphoserine
  44500, rxn51928; dG'0 -6.5 +/- 0.7 kcal/mol (eQuilibrator); Rhea 44500, 44501, 44502, 44503
4-Hydroxybenzoate + an all-trans-polyprenyl diphosphate <=> PPi + a 4-hydroxy-3-all-trans-polyprenylbenzoate
  44504, rxn51929; Rhea 44504, 44505, 44506, 44507; not balanced as written (CPDFORMERROR)
N-(acetyl)-sphing-4-enine + a 1,2-diacyl-sn-glycero-3-phosphocholine <=> a 1-acyl-sn-glycero-3-phosphocholine + 1-O-acyl-N-(acetyl)-sphing-4-enine
  44508, rxn51930; Rhea 44508, 44509, 44510, 44511
N-(acetyl)-sphing-4-enine + a 1,2-diacyl-sn-glycero-3-phosphocholine <=> a 2-acyl-sn-glycero-3-phosphocholine + 1-O-acyl-N-(acetyl)-sphing-4-enine
  44512, rxn51931; Rhea 44512, 44513, 44514, 44515
H2O + 1-18:0-2-18:2-phosphatidylserine => H+ + Linoleate + 1-octadecanoyl-sn-glycero-3-phosphoserine
  44516, rxn51932; dG'0 -5.4 +/- 0.7 kcal/mol (eQuilibrator); Rhea 44516, 44517, 44518, 44519
H2O + 1-heptadecanoyl-2-(5Z,8Z,11Z,14Z-eicosatetraenoyl)-sn-glycero-3-phosphocholine => H+ + Arachidonate + 1-17:0-2-lysophosphatidylcholine
  44520, rxn51933; dG'0 -6.5 +/- 0.7 kcal/mol (eQuilibrator); Rhea 44520, 44521, 44522, 44523
H2O + 1-hexadecanoyl-2-(9Z-octadecenoyl)-sn-glycero-3-phospho-glycerol => H+ + Oleate + 1-hexadecanoyl-sn-glycero-3-phospho-glycerol
  44524, rxn51934; dG'0 -6.7 +/- 0.6 kcal/mol (eQuilibrator); Rhea 44524, 44525, 44526, 44527
H2O + 1-Hexadecanoyl-2-(9Z-octadecenoyl)-sn-glycero-3-phospho-1'-myo- inositol => H+ + Oleate + 1-16:0-2-lysophosphatidylinositol
  44528, rxn51935; dG'0 -6.7 +/- 0.6 kcal/mol (eQuilibrator); Rhea 44528, 44529, 44530, 44531
N-(acetyl)-sphing-4-enine + a 1,2-diacyl-sn-glycero-3-phosphoethanolamine <=> a 1-acyl-sn-glycero-3-phosphoethanolamine + 1-O-acyl-N-(acetyl)-sphing-4-enine
  44532, rxn51936; Rhea 44532, 44533, 44534, 44535
N-(acetyl)-sphing-4-enine + a 1,2-diacyl-sn-glycero-3-phosphoethanolamine <=> L-1-Lysophosphatidylethanolamine + 1-O-acyl-N-(acetyl)-sphing-4-enine
  44536, rxn51937; Rhea 44536, 44537, 44538, 44539
H2O + 1-heptadecanoyl-2-(5Z,8Z,11Z,14Z-eicosatetraenoyl)-sn-glycero-3-phosphoethanolamine => H+ + Arachidonate + 1-heptadecanoyl-sn-glycero-3-phosphoethanolamine
  44540, rxn51938; dG'0 -6.5 +/- 0.7 kcal/mol (eQuilibrator); Rhea 44540, 44541, 44542, 44543
O2 + an (omega-1)-ethyl fatty acid + reduced [NADPH--hemoprotein reductase] <=> H2O + H+ + an (omega-1)-hydroxy fatty acid + oxidized [NADPH--hemoprotein reductase]
  44548, rxn51940; Rhea 44548, 44549, 44550, 44551; not balanced as written (CPDFORMERROR)
H2O + 1-hexadecanoyl-sn-glycero-3-phospho-L-serine <=> H+ + Palmitate + Glycerophosphoserine
  44552, rxn51941; Rhea 44552, 44553, 44554, 44555
H+ + 3-Hexaprenyl-4-hydroxybenzoate => CO2 + 2-Hexaprenylphenol
  44568, rxn51942; Rhea 44568, 44569, 44570, 44571
H2O + 1-(9Z-octadecenoyl)-sn-glycero-3-phospho-(1'-sn-glycerol) => H+ + Oleate + sn-glycero-3-phospho-(1'-sn-glycerol)
  44584, rxn51943; dG'0 -5.7 +/- 0.6 kcal/mol (eQuilibrator); Rhea 44584, 44585, 44586, 44587
H2O + 1-(9Z-octadecenoyl)-sn-glycero-3-phospho-(1D-myo-inositol) => H+ + Oleate + sn-glycero-3-Phospho-1-inositol
  44588, rxn51944; dG'0 -5.7 +/- 0.6 kcal/mol (eQuilibrator); Rhea 44588, 44589, 44590, 44591
H2O + Long-Chain-Acyl-ACPs <=> Carboxylic acid + H+ + ACP
  44596, rxn51945; Rhea 44596, 44597, 44598, 44599; not balanced as written (MI:C:-15/H:-27/N:-1/O:-1/R:-1|CI:-1)
ATP + Carboxylic acid <=> PPi + 5'-Acylphosphoadenosine
  44600, rxn51946; Rhea 44600, 44601, 44602, 44603, 52336, 52337
H2O + a 1,2-diacyl-sn-glycero-3-phosphoethanolamine <=> Carboxylic acid + a 1-acyl-sn-glycero-3-phosphoethanolamine
  44604, rxn51947; Rhea 44604, 44605, 44606, 44607
H2O + 1'-[1,2-diacyl-sn-glycero-3-phospho],3'-[1-acyl-sn-glycero-3-phospho]-glycerol <=> Carboxylic acid + 1',3'-bis-[1-acyl-sn-glycero-3-phospho]-glycerol
  44616, rxn51948; Rhea 44616, 44617, 44618, 44619
an N-acylsphinganine + a 1,2-diacyl-sn-glycero-3-phosphocholine <=> a 1,2-diacyl-sn-glycerol + an N-acylsphinganine-1-phosphocholine
  44620, rxn51949; Rhea 44620, 44621, 44622, 44623
ATP + 2'-Deoxyribonucleoside diphosphate <=> ADP + Deoxynucleoside triphosphate
  44640, rxn51950; Rhea 44640, 44641, 44642, 44643
H2O + Deoxynucleoside triphosphate <=> PPi + 2 H+ + Deoxyribonucleotide
  44644, rxn51951; Rhea 44644, 44645, 44646, 44647
H2O + a 1,2-diacyl-sn-glycero-3-phosphate <=> Carboxylic acid + 2-Acyl-sn-glycerol 3-phosphate
  44648, rxn51952; Rhea 44648, 44649, 44650, 44651
1-Acylglycerophosphoinositol + a 1-acyl-sn-glycero-3-phosphocholine <=> Glycerophosphocholine + L-1-phosphatidyl-inositols
  44652, rxn51953; Rhea 44652, 44653, 44654, 44655